# References for The Mesoporous Silica Nanopore (SilNP) Family (TC 1.D.73)

Liu, T., K. Wang, M. Jiang, and L. Wan. (2019). A Drug Release Model Constructed by Factorial Design to Investigate the Interaction Between Host Mesoporous Silica Carriers and Drug Molecules. AAPS PharmSciTech 20: 126.
Slowing, I.I., B.G. Trewyn, and V.S. Lin. (2007). Mesoporous silica nanoparticles for intracellular delivery of membrane-impermeable proteins. J. Am. Chem. Soc. 129: 8845-8849.
Yao, L., F.P. Filice, Q. Yang, Z. Ding, and B. Su. (2018). Quantitative Assessment of Molecular Transport through Sub-3 nm Silica Nanochannels by Scanning Electrochemical Microscopy. Anal Chem. [Epub: Ahead of Print]
Zhang, M., S. Zhong, L. An, P. Xiang, N. Hu, W. Huang, Y. Tian, G. Battaglia, X. Tian, and M. Wu. (2024). Advancing Central Nervous System Drug Delivery with Microtubule-Dependent Transcytosis of Novel Aqueous Compounds. Biomater Res 28: 0051.